Koduru2022 - Lactococcus lactis subsp. cremoris MG1363 (BioModels MODEL2210190011): Starch and sucrose metabolism
Organism: Lactococcus lactis
30 reactions and 11 genes.

1. 1,4-beta-D-Glucan glucohydrolase, EC 3.2.1.21
   X + 3 H2O -> 4 D-Glucose  (cytosol)
   Genes: COBRAProtein685 or COBRAProtein685 or COBRAProtein685 or COBRAProtein685 or COBRAProtein685 or COBRAProtein685

2. D-glucose 1-epimerase, EC 5.1.3.3
   D-Glucose (glc-D_c) <-> D-Glucose (B-glc-D_c)  (cytosol)
   Genes: COBRAProtein241

3. maltose phosphorylase, EC 2.4.1.8
   Maltose + Phosphate <-> beta-D-Glucose 1-phosphate + D-Glucose  (cytosol)
   Genes: COBRAProtein685 or COBRAProtein685 or COBRAProtein685

4. 1,4-alpha-D-Glucan glucanohydrolase, EC 3.2.1.1
   H2O + strch <-> D-Glucose + strch1  (cytosol)
   Genes: COBRAProtein585

5. RXN0-5395
   H2O + 3-B-D-glycosylglucose <-> 2 D-Glucose  (cytosol)
   Genes: COBRAProtein685 or COBRAProtein685 or COBRAProtein685 or COBRAProtein685

6. GLCNMLTHYD
   H2O + strch1 -> D-Glucose + Maltose  (cytosol)
   Genes: COBRAProtein685 or COBRAProtein685

7. alpha glucosidase, EC 3.2.1.20
   H2O + Maltose -> 2 D-Glucose  (cytosol)
   Genes: COBRAProtein347

8. cellobiose glucohydrolase
   H2O + cellobiose -> 2 D-Glucose  (cytosol)
   Genes: COBRAProtein685 or COBRAProtein685 or COBRAProtein685 or COBRAProtein685 or COBRAProtein685 or COBRAProtein685

9. fructose 1 phosphate kinase, EC 2.7.1.56
   ATP + D Fructose 1 phosphate -> ADP + D Fructose 1 6 bisphosphate + H  (cytosol)
   Genes: COBRAProtein210

10. sucrose-phosphate phosphatase, EC 3.1.3.24
   H2O + Sucrose 6 phosphate -> Phosphate + Sucrose  (cytosol)

11. alpha glucoside glucohydrolase, EC 3.2.1.26
   H2O + Sucrose -> D_Fructose + D-Glucose  (cytosol)
   Genes: COBRAProtein347

12. Sucrose glucosylmutase
   Sucrose <-> CPD-230  (cytosol)
   Genes: COBRAProtein685 or COBRAProtein685 or COBRAProtein685 or COBRAProtein685 or COBRAProtein685

13. Sucrose 6-phosphate fructohydrolase, EC 3.2.1.26
   H2O + Sucrose 6 phosphate -> D_Fructose + D Glucose 6 phosphate  (cytosol)
   Genes: COBRAProtein347

14. invertase, cytoplasmic, EC 3.2.1.26
   H2O + Raffinose -> D_Fructose + Melibiose  (cytosol)
   Genes: COBRAProtein347

15. trehalose 6 phosphate hydrolase, EC 3.2.1.93
   H2O + alpha alpha Trehalose 6 phosphate -> D Glucose 6 phosphate + D-Glucose  (cytosol)
   Genes: COBRAProtein534

16. alpha,alpha-trehalase, EC 3.2.1.28
   H2O + Trehalose -> 2 D-Glucose  (cytosol)
   Genes: COBRAProtein592

17. exo alpha-glucosidase, EC 3.2.1.20
   H2O + Maltose -> 2 D-Glucose  (unknownCompartment2)
   Genes: COBRAProtein534

18. oligo-1,6-glucosidase (strch2 ->strch3), extracellular, EC 3.2.1.10
   H2O + Starch, structure 2 (1,6-{2[1,4-Glc], [1,4-Glc]}) -> D-Glucose + Maltose  (cytosol)
   Genes: COBRAProtein685 or COBRAProtein685 or COBRAProtein685 or COBRAProtein685 or COBRAProtein685

19. exo alfa-1,4-glucosidase or trehalase, EC 3.2.1.28
   H2O + Trehalose -> 2 D-Glucose  (unknownCompartment2)
   Genes: COBRAProtein534

20. 1 4 alpha glucan branching enzyme
   14glun -> H2O + glygn1  (cytosol)
   Genes: COBRAProtein685 or COBRAProtein685 or COBRAProtein685 or COBRAProtein685 or COBRAProtein685 or COBRAProtein685

21. glycogen phosphorylase, EC 2.4.1.1
   Phosphate + glygn1 -> D Glucose 1 phosphate  (cytosol)
   Genes: COBRAProtein685

22. glucose 1 phosphate adenylyltransferase, EC 2.7.7.27
   ATP + D Glucose 1 phosphate + H -> ADPglucose + Diphosphate  (cytosol)
   Genes: COBRAProtein261 and COBRAProtein260

23. glycogen synthase ADPGlc, EC 2.4.1.21
   ADPglucose -> ADP + Glycogen + H  (cytosol)
   Genes: COBRAProtein259 and COBRAProtein258

24. 1,4-alpha-glucan branching enzyme (glygn1 -> glygn2)
   glygn1 -> glygn2  (cytosol)
   Genes: COBRAProtein685 or COBRAProtein685 or COBRAProtein685 or COBRAProtein685 or COBRAProtein685 or COBRAProtein685

25. Trehalose-phosphatase, EC 3.1.3.12
   Phosphate + alpha alpha Trehalose 6 phosphate <-> glc-D-6-P + CPD-448  (cytosol)
   Genes: COBRAProtein685 or COBRAProtein685 or COBRAProtein685

26. N,N'-diacetylchitobiose synthase
   Chtn c + H2O -> chtbs  (cytosol)
   Genes: COBRAProtein685 or COBRAProtein685 or COBRAProtein685 or COBRAProtein685

27. levan hydrolase
   H2O + levan -> D_Fructose + Sucrose  (cytosol)
   Genes: COBRAProtein685 or COBRAProtein685 or COBRAProtein685 or COBRAProtein685

28. O16G1lu
   H2O + glygn4 -> D-Glucose + glygn5  (cytosol)
   Genes: COBRAProtein685 or COBRAProtein685 or COBRAProtein685 or COBRAProtein685 or COBRAProtein685

29. cyclodextrinase
   H2O + cyclodextrins -> maltodextrins  (cytosol)
   Genes: COBRAProtein685 or COBRAProtein685 or COBRAProtein685 or COBRAProtein685 or COBRAProtein685

30. maltodextrinase
   H2O + maltodextrins -> D-Glucose + Maltose  (cytosol)
   Genes: COBRAProtein685 or COBRAProtein685 or COBRAProtein685 or COBRAProtein685